A KEGG ortholog group

The ortholog described above: alkylpyrone synthase
KEGG ortholog K28572
Symbol: arsC
